Curated model of A. baumannii AYE (BioModels MODEL2406250007): GLY transport
Organism: Acinetobacter baumannii AYE
3 reactions.

- ATP [cytosol] + Glycine [extracellular space] + H2O [cytosol] → ADP [cytosol] + Glycine [cytosol] + H+ [cytosol] + Phosphate [cytosol]. Glycine transport via ABC system, no gene assigned.
- Glycine [extracellular space] + H+ [extracellular space] → Glycine [cytosol] + H+ [cytosol]. Glycine reversible transport via proton symport, no gene assigned.
- Glycine [extracellular space] + Sodium [extracellular space] → Glycine [cytosol] + Sodium [cytosol]. Glycine transport via sodium symport, no gene assigned.